DMXL2
Organism: Homo sapiens

Complexes listed under this subunit:
1. RAVE complex, DMXL2 variant: DMXL2, ROGDI, WDR7 [ComplexPortal; PMID 14755292, 34249946, 35271311]